Candidate Homo sapiens genes, from OCR of the figure and alias matching: ELAVL1, PTEN, MALAT1, MTOR, SQSTM1, GC

Caption: Increased MALAT1 in GC cells could impair autophagic flux to aggravate IL-6 secretion to activate converts NFs to CAFs via paracrine signalling, which resulted in GC cell progression. Increased MALAT1 could destabilize PTEN mRNA stability to activate AKT/mTOR pathway, which blocked autophagic flux leading to IL-6 overexpression induced by SQSTM1/NF-κB pathway. In addition, IL-6 secretion from GC cells stimulates NF conversion to CAFs.
Paper: LncRNA MALAT1 promotes gastric cancer progression via inhibiting autophagic flux and inducing fibroblast activation. Zhenqiang Wang, et al. Cell Death Dis. 2021 Apr;12(4):368. PMC8024309, Fig. 8
Pathway figure: LncRNA MALAT1 promotes gastric cancer progression via inhibiting autophagic flux and inducing fibroblast activation
